Pathway figure: Model of CifEc inhibition of CRL activation cycle
Paper: Cycle Inhibiting Factors (Cifs): Cyclomodulins That Usurp the Ubiquitin-Dependent Degradation Pathway of Host Cells. Frédéric Taieb, et al. Toxins (Basel). 2011 Apr;3(4):356-368. PMC3202828, F4
Possible Homo sapiens genes, matched automatically to the figure's text: CAND1, COPS8, MAP6

Caption: Model of CifEc inhibition of CRL activation cycle. Neddylated active CRL (left) ubiquitylates the substrate (sub) and substrate recognition module (SRM) leading to their degradation and generating inactive CRL (top). Deneddylation of CRL by the COP9 signalosome allows binding of CAND1 (right). SRM fixation induces CAND1 release and subsequent neddylation of cullin to generate an active CRL [,]. Cif binding to and deamidation of NEDD8 impairs the action of COP9, blocking the activation cycle and locking the CRL in an inactive neddylated state.
